Organism: Bradyrhizobium diazoefficiens (strain JCM 10833 / BCRC 13528 / IAM 13628 / NBRC 14792 / USDA 110)

Member: Indoleacetamide hydrolase, gene bam (bll0246), UniProt P59385, EC 3.5.1.-
  Function: Hydrolyzes indole-3-acetamide (IAM) into indole-3-acetic acid (IAA).

Pathway: auxin biosynthesis (plant hormone metabolism) in Bradyrhizobium diazoefficiens (strain JCM 10833 / BCRC 13528 / IAM 13628 / NBRC 14792 / USDA 110).
